RHEA:44812: 1,4-dihydroxy-2-naphthoate polyprenyltransferase

Enzyme classification: EC 2.5.1.74, 1,4-dihydroxy-2-naphthoate polyprenyltransferase
Equation: all-trans-undecaprenyl diphosphate + 1,4-dihydroxy-2-naphthoate + H(+) = 2-demethylmenaquinol-11 + CO2 + diphosphate
Left side:
- all-trans-undecaprenyl diphosphate [all-trans-undecaprenyl diphosphate(3−)]: CHEBI:57995; formula C55H89O7P2, charge -3; SMILES CC(C)=CCC/C(C)=C/CC/C(C)=C/CC/C(C)=C/CC/C(C)=C/CC/C(C)=C/CC/C(C)=C/CC/C(C)=C/CC/C(C)=C/CC/C(C)=C/CC/C(C)=C/COP(=O)([O-])OP(=O)([O-])[O-]
- 1,4-dihydroxy-2-naphthoate: CHEBI:11173; formula C11H7O4, charge -1; SMILES O=C([O-])c1cc(O)c2ccccc2c1O
- H(+) [hydron]: CHEBI:15378; formula H, charge 1; SMILES [H+]
Right side:
- 2-demethylmenaquinol-11: CHEBI:84548; formula C65H96O2, charge 0; SMILES CC(C)=CCC/C(C)=C/CC/C(C)=C/CC/C(C)=C/CC/C(C)=C/CC/C(C)=C/CC/C(C)=C/CC/C(C)=C/CC/C(C)=C/CC/C(C)=C/CC/C(C)=C/Cc1cc(O)c2ccccc2c1O
- CO2 [carbon dioxide]: CHEBI:16526; formula CO2, charge 0; SMILES O=C=O
- diphosphate [diphosphate(3−)]: CHEBI:33019; formula HO7P2, charge -3; SMILES O=P([O-])([O-])OP(=O)([O-])O
Reaction SMILES (left to right): CC(C)=CCC/C(C)=C/CC/C(C)=C/CC/C(C)=C/CC/C(C)=C/CC/C(C)=C/CC/C(C)=C/CC/C(C)=C/CC/C(C)=C/CC/C(C)=C/CC/C(C)=C/COP(=O)([O-])OP(=O)([O-])[O-].O=C([O-])C1=C(O)C2=C(C=CC=C2)C(O)=C1.[H+]>>CC(C)=CCC/C(C)=C/CC/C(C)=C/CC/C(C)=C/CC/C(C)=C/CC/C(C)=C/CC/C(C)=C/CC/C(C)=C/CC/C(C)=C/CC/C(C)=C/CC/C(C)=C/CC1=C(O)C2=CC=CC=C2C(O)=C1.O=C=O.O=P([O-])([O-])OP(=O)([O-])O
Status: approved, chemically balanced.
Gene Ontology function: GO:0046428 1,4-dihydroxy-2-naphthoate polyprenyltransferase activity
Cross-references: MetaCyc RXN-9359
Specific form of: an all-trans-polyprenyl diphosphate + 1,4-dihydroxy-2-naphthoate + H(+) = a 2-demethylmenaquinol + CO2 + diphosphate (RHEA:26478)
